CLIP1 (CAP-Gly domain containing linker protein 1)
Homo sapiens, PhosphoSitePlus regulatory sites

Protein type: Cytoskeletal
UniProt: P30622-2

Modified sites with a known effect (5):
- S195 phosphorylation: LTKTASEsISNLSEA | function: intracellular localization; phosphorylation | note: enhances phosphorylation of S1353 | PMID 20664522
- T287 phosphorylation: KIGFPSTtPAKAKAN | function: molecular association, regulation; intracellular localization | process: cell cycle regulation | protein binding: PLK1 (induced) | note: PLK1 recruitment to kinetochores, kinetochore localization of CENP-E, kinetochore-fiber stability, chromosome alignment | PMID 24777477
- S312 phosphorylation: ASLKRSPsASSLSSM | function: molecular association, regulation | process: cytoskeletal reorganization | protein binding: TUBA1B (disrupted) | note: phosphorylated during mitosis, impairs microtubule (MT) nucleation/polymerization end-tracking in vitro, necessary for kinetichore MT attachment and chromosome alignment | PMID 24451569
- S1318 phosphorylation: DDLNNYDsDDQEKQS | function: protein stabilization; intracellular localization | process: cell cycle regulation; carcinogenesis, induced; apoptosis, inhibited; transcription, altered | note: induce AR stabilization and nuclear translocation/accumulation | PMID 23661607
- T1384 phosphorylation: EMFGHWAtNCNDDET | domain CLIP1_ZNF | function: molecular association, regulation; intracellular localization | protein binding: DYNC1I1 (induced); dynactin 1 (induced) | note: interaction with dynein?dynactin complexes;  regulates localization of p150 to microtubule plus ends, and transport of EGFR containing endosomes | PMID 25413345
